# Selenodiglutathione + Glutathione <=> Glutathioselenol + Glutathione disulfide
KEGG reaction R09368

## Equation
Selenodiglutathione + Glutathione <=> Glutathioselenol + Glutathione disulfide

## Compounds
- Glutathione (C00051, C10H17N3O6S)
- Glutathione disulfide (C00127, C20H32N6O12S2)
- Selenodiglutathione (C18870, C20H32N6O12S2Se)
- Glutathioselenol (C18871, C10H17N3O6SSe)

## Substrate-product pairs
- Glutathione / Glutathione disulfide (RC00011)
- Selenodiglutathione / Glutathioselenol (RC02499)

## Pathways
- Selenocompound metabolism (map00450)

## Comment
- spontaneous
